FGF-FGFR-PI3K signaling pathway
KEGG network element N00037, Homo sapiens
Type: Reference

Definition
FGF -> FGFR -> PI3K -> PIP3 -> AKT -> MTOR -> S6K

Steps
(1) FGF (FGF1, FGF2, FGF3, FGF4, FGF5, FGF6, FGF7, FGF8, FGF9, FGF10, FGF16, FGF17, FGF18, FGF19, FGF20, FGF21, FGF22, FGF23) activates FGFR (FGFR1, FGFR2, FGFR3, FGFR4).
(2) FGFR activates PI3K (PIK3CA, PIK3CB, PIK3CD).
(3) PI3K leads to PIP3 (Phosphatidylinositol-3, 4, 5-trisphosphate).
(4) PIP3 activates AKT (AKT1, AKT2, AKT3).
(5) AKT activates MTOR.
(6) MTOR activates S6K (RPS6KB1, RPS6KB2).

Metabolites
  Phosphatidylinositol-3,4,5-trisphosphate (C05981)

Genes
  FGF1; fibroblast growth factor 1 (GeneID 2246)
  FGF2; fibroblast growth factor 2 (GeneID 2247)
  FGF3; fibroblast growth factor 3 (GeneID 2248)
  FGF4; fibroblast growth factor 4 (GeneID 2249)
  FGF5; fibroblast growth factor 5 (GeneID 2250)
  FGF6; fibroblast growth factor 6 (GeneID 2251)
  FGF7; fibroblast growth factor 7 (GeneID 2252)
  FGF8; fibroblast growth factor 8 (GeneID 2253)
  FGF9; fibroblast growth factor 9 (GeneID 2254)
  FGF10; fibroblast growth factor 10 (GeneID 2255)
  FGF16; fibroblast growth factor 16 (GeneID 8823)
  FGF17; fibroblast growth factor 17 (GeneID 8822)
  FGF18; fibroblast growth factor 18 (GeneID 8817)
  FGF19; fibroblast growth factor 19 (GeneID 9965)
  FGF20; fibroblast growth factor 20 (GeneID 26281)
  FGF21; fibroblast growth factor 21 (GeneID 26291)
  FGF22; fibroblast growth factor 22 (GeneID 27006)
  FGF23; fibroblast growth factor 23 (GeneID 8074)
  FGFR1; fibroblast growth factor receptor 1 (GeneID 2260)
  FGFR2; fibroblast growth factor receptor 2 (GeneID 2263)
  FGFR3; fibroblast growth factor receptor 3 (GeneID 2261)
  FGFR4; fibroblast growth factor receptor 4 (GeneID 2264)
  PIK3CA; phosphatidylinositol-4,5-bisphosphate 3-kinase catalytic subunit alpha (GeneID 5290)
  PIK3CB; phosphatidylinositol-4,5-bisphosphate 3-kinase catalytic subunit beta (GeneID 5291)
  PIK3CD; phosphatidylinositol-4,5-bisphosphate 3-kinase catalytic subunit delta (GeneID 5293)
  AKT1; AKT serine/threonine kinase 1 (GeneID 207)
  AKT2; AKT serine/threonine kinase 2 (GeneID 208)
  AKT3; AKT serine/threonine kinase 3 (GeneID 10000)
  MTOR; mechanistic target of rapamycin (GeneID 2475)
  RPS6KB1; ribosomal protein S6 kinase B1 (GeneID 6198)
  RPS6KB2; ribosomal protein S6 kinase B2 (GeneID 6199)

Network maps
  Gastric cancer (nt06261)
  Breast cancer (nt06270)
  PI3K signaling (cancer) (nt06214)

Pathways
  PI3K-Akt signaling pathway (hsa04151)

References
  Liu P et al. Targeting the phosphoinositide 3-kinase pathway in cancer. Nat Rev Drug Discov 8:627-44 (2009) PMID:19644473
  Blume-Jensen P and Hunter T. Oncogenic kinase signalling. Nature 411:355-65 (2001) PMID:11357143
  Wymann MP and Pirola L. Structure and function of phosphoinositide 3-kinases. Biochim Biophys Acta 1436:127-50 (1998) PMID:9838078
